Pathway: urea degradation
Organism: Streptococcus thermophilus (strain CNRZ 1066)

Class: Nitrogen metabolism

Sub-pathway: CO(2) and NH(3) from urea (urease route)
Step 1 of 1: Urease subunit gamma, gene ureA (str0281), UniProt Q5M1G8, EC 3.5.1.5
  urea + 2 H2O + H(+) = hydrogencarbonate + 2 NH4(+) [RHEA:20557]
  Location: Cytoplasm
  Evidence for the pathway: by sequence model
Step 1 of 1: Urease subunit beta, gene ureB (str0282), UniProt Q5M1G7, EC 3.5.1.5
  urea + 2 H2O + H(+) = hydrogencarbonate + 2 NH4(+) [RHEA:20557]
  Location: Cytoplasm
  Evidence for the pathway: by sequence model
Step 1 of 1: Urease subunit alpha, gene ureC (str0283), UniProt Q5M1G6, EC 3.5.1.5
  urea + 2 H2O + H(+) = hydrogencarbonate + 2 NH4(+) [RHEA:20557]
  Cofactors: Ni cation
  Location: Cytoplasm
  Evidence for the pathway: by sequence model
